MNXR185676: reaction in the MetaNetX namespace

Reaction: 3 (S)-methylmalonyl-CoA (MNXM1107904) + 9 H(+) (MNXM1) + Long-Chain-Acyl-ACPs (MNXM730373) + 6 NADPH (MNXM738702) = 3 CO2 (MNXM13) + 6 NADP(+) (MNXM5) + 3 CoA (MNXM727276) + Tri-methylated-mycocerosyl-MAS (MNXM744310) + 3 H2O (WATER)
Mass and charge balanced.

The same reaction in each source database:
- ModelSEED rxn44348: 6 NADPH + 9 H+ + 3 D-methylmalonyl-CoA + Long-Chain-Acyl-ACPs = 3 H2O + 6 NADP + 3 CoA + 3 CO2 + Tri-methylated-mycocerosyl-MAS
